Pathway figure: Diverse molecular mechanisms regulating cell survival and apoptosis
Paper: Targeting Cancer Translational Plasticity: IRES-Driven Metabolism and Survival Within the Tumor Microenvironment. Fabrizio Damiano, et al. Cancers (Basel). 2025 Sep;17(17). PMC12427270, F4
Text mining of the figure suggests these Homo sapiens genes: BAG1, BAX, BCL2, XIAP, AN, RIPK1

Caption: Diverse molecular mechanisms regulating cell survival and apoptosis. This figure illustrates several key molecular interactions contributing to cellular anti-apoptotic and pro-survival pathways. (A) BAG1’s Chaperone and Degradation Roles: BAG1 (Bcl-2-associated athanogene 1) interacts with HSP70 (heat shock protein 70). As a co-chaperone, BAG1 facilitates the release of properly folded proteins from HSP70. Additionally, the BAG1-HSP70 complex can target unfolded proteins for degradation by the 26S proteasome, preventing the accumulation of misfolded proteins. (B) BAG1’s Stabilization of BCL2: BAG1 enhances the stability of the anti-apoptotic protein BCL2, which is localized on the mitochondrial outer membrane (MOM). BCL2, in turn, inhibits the pro-apoptotic BAX and BAK proteins, thereby preventing mitochondrial outer membrane permeabilization and the intrinsic apoptotic pathway. (C) Caspase Inhibition by XIAP: X-linked inhibitor of apoptosis protein (XIAP) directly binds to and inhibits both initiator caspases (e.g., cleaved caspase-9) and effector caspases (e.g., cleaved caspases-3 and -7), thus blocking the execution phase of apoptosis. (D) NF-κB Activation by cIAP1: cellular inhibitor of apoptosis protein 1 (cIAP1) ubiquitinates RIPK1 (receptor-interacting protein kinase 1), which promotes the recruitment of downstream signaling complexes leading to the activation of NF-κB, a crucial transcription factor involved in cell survival, proliferation, and inflammation
